Slc25a4 (MGI:MGI:1353495)
GO-CAM causal activity model. Organism: Mus musculus.

Annotated activities:
- Slc25a4 acts causally upstream of or within apoptotic mitochondrial changes (occurs in fibroblast) [genetic interaction: PMID 18350175]
Other statements:
- Slc25a4 (located in mitochondrial inner membrane) [sequence similarity: PMID 18385140]
- Slc25a4 (located in mitochondrial outer membrane) [sequence similarity: PMID 18385140]
- Slc25a4 (located in mitochondrion) [high throughput direct assay: PMID 18614015]